ZWILCH: pathway-derived functional interactions
Reactome functional interaction network. Organism: Homo sapiens.

- ZWILCH is acted on by [catalysis, same complex, shared input] PLK1.
- ZWILCH is acted on by [catalysis] CCNB1, CCNB2, CDK1, ESPL1.
- ZWILCH is functionally linked, without direction, to [same complex, same reaction, shared input] CDC42, DIAPH2.
- ZWILCH is functionally linked, without direction, to [same complex, shared input] AHCTF1, AURKB, B9D2, BIRC5, BUB1, BUB1B, BUB3, CDC20, CDCA5, CDCA8, CENPA, CENPC, CENPE, CENPF, CENPH, CENPI, CENPK, CENPL, CENPM, CENPN, CENPO, CENPP, CENPQ, CENPS, CENPT, CENPU, CKAP5, CLASP1, CLASP2, CLIP1, DSN1, DYNC1H1, DYNC1I1, DYNC1I2, DYNC1LI1, DYNC1LI2, DYNLL1, DYNLL2, EML4, ERCC6L, INCENP, ITGB3BP, KIF18A, KIF2A, KIF2B, KIF2C, KNL1, KNTC1, MAD1L1, MAD2L1, MAPRE1, MIS12, NDC80, NDE1, NDEL1, NSL1, NUDC, NUF2, NUP107, NUP133, NUP160, NUP37, NUP43, NUP85, NUP98, PAFAH1B1, PDS5A, PDS5B, PMF1, PPP1CC, RAD21, RANBP2, RANGAP1, RCC2, RPS27, SEC13, SEH1L, SGO1, SGO2, SKA1, SKA2, SMC1A, SMC3, SPC24, SPC25, SPDL1, STAG1, STAG2, TAOK1, WAPL, XPO1, ZW10, ZWINT.